Reaction: acetyl-CoA (MNXM1104266) + (+)-neomenthol (MNXM3117) = Neomenthyl acetate (MNXM12446) + CoA (MNXM727276)
Mass and charge balanced.
Compounds:
- acetyl-CoA (MNXM1104266; chebi:57288), C23H34N7O17P3S, charge -4, SMILES CC(=O)SCCNC(=O)CCNC(=O)[C@H](O)C(C)(C)COP(=O)([O-])OP(=O)([O-])OC[C@H]1O[C@@H](N2C=NC3=C2N=CN=C3N)[C@H](O)[C@@H]1OP(=O)([O-])[O-]
- (+)-neomenthol (MNXM3117; chebi:15402), C10H20O, charge 0, SMILES CC(C)[C@@H]1CC[C@@H](C)C[C@@H]1O
- Neomenthyl acetate (MNXM12446; chebi:80758), C12H22O2, charge 0, SMILES CC(=O)O[C@H]1C[C@H](C)CC[C@H]1C(C)C
- CoA (MNXM727276; chebi:57287), C21H32N7O16P3S, charge -4, SMILES CC(C)(COP(=O)([O-])OP(=O)([O-])OC[C@H]1O[C@@H](N2C=NC3=C2N=CN=C3N)[C@H](O)[C@@H]1OP(=O)([O-])[O-])[C@@H](O)C(=O)NCCC(=O)NCCS

The same reaction in each source database:
- KEGG: Acetyl-CoA + (+)-Neomenthol <=> CoA + Neomenthyl acetate
- ModelSEED: Acetyl-CoA + (+)-Neomenthol = CoA + Neomenthyl acetate

Names: acetyl-CoA:monoterpenol O-acetyltransferase; Acetyl-CoA:monoterpenol O-acetyltransferase; R08531; monoterpenol O-acetyltransferase
EC numbers: 2.3.1.69 (monoterpenol O-acetyltransferase)
Source identifiers: KEGG R08531, ModelSEED rxn12172
MetaNetX MNXR112072
